Diseases of DNA Double-Strand Break Repair

Organism: Homo sapiens
Source: Reactome R-HSA-9675136

Diseases of DNA double-strand break repair (DSBR) are caused by mutations in genes involved in repair of double strand breaks (DSBs), one of the most cytotoxic types of DNA damage. Unrepaired DSBs can lead to cell death, cellular senescence, or malignant transformation.
Germline mutations in DSBR genes are responsible for several developmental disorders associated with increased predisposition to cancer:
Ataxia telangiectasia, characterized by cerebellar neurodegeneration, hematologic malignancies and immunodeficiency, is usually caused by germline mutations in the ATM gene;
Nijmegen breakage syndrome 1, characterized by microcephaly, short stature and recurrent infections, is caused by germline mutations in the NBN (NBS1) gene;
Seckel syndrome, characterized by short stature, skeletal deformities and microcephaly, is caused by germline mutations in the ATR or RBBP8 (CtIP) genes.
Heterozygous germline mutations in BRCA1, BRCA2 or PALB2 cause the hereditary breast and ovarian cancer syndrome (HBOC), while homozygous germline mutations in BRCA2 and PALB2 cause Fanconi anemia, a developmental disorder characterized by short stature, microcephaly, skeletal defects, bone marrow failure, and predisposition to cancer.
Somatic mutations in DSBR genes are also frequently found in sporadic cancers.
The pathways "Defective DNA double strand break response due to BRCA1 loss of function" describes defects in DSB response caused by loss-of-function mutations in BRCA1 which prevent the formation of the BRCA1:BARD1 complex.
The pathway "Defective DNA double strand break response due to BARD1 loss of function" describes defects in DSB response caused by loss-of-function mutations in BARD1, the heterodimerization partner of BRCA1, which prevent the formation of the BRCA1:BARD1 complex.
The pathway "Defective homologous recombination repair (HRR) due to BRCA1 loss of function" describes defects in HRR caused by loss-of-function mutations in BRCA1 that impair its association with PALB2.
The pathway "Defective homologous recombination repair (HRR) due to BRCA2 loss of function" describes defects in HRR caused by loss-of-function mutations in BRCA2 that impair either it association with SEM1 (DSS1), its translocation to the nucleus, its binding to RAD51, or its binding to PALB2.
The pathway "Defective homologous recombination repair (HRR) due to PALB2 loss of function" describes defects in HRR caused by loss-of-function mutations in PALB2 that impair its association with BRCA2/RAD51/RAD51C.
For review, please refer to McKinnon and Caldecott 2007, Keijzers et al. 2017, and Jachimowicz et al. 2019.
PMID: 31116084, 29117491, 17887919

Part of: Diseases of DNA repair
Child pathways:
- Defective homologous recombination repair (HRR) due to BRCA2 loss of function
- Defective homologous recombination repair (HRR) due to PALB2 loss of function
- Defective homologous recombination repair (HRR) due to BRCA1 loss of function
- Defective DNA double strand break response due to BARD1 loss of function
- Defective DNA double strand break response due to BRCA1 loss of function

Participating genes (sub-pathways included) (41): ATM, ATR, ATRIP, BARD1, BLM, BRCA1, BRCA2, BRIP1, DNA2, EXO1, HUS1, KAT5, MRE11, NBN, PALB2, RAD1, RAD17, RAD50, RAD51, RAD51AP1, RAD51B, RAD51C, RAD51D, RAD9A, RAD9B, RBBP8, RFC2, RFC3, RFC4, RFC5, RHNO1, RMI1, RMI2, RPA1, RPA2, RPA3, SEM1, TOP3A, TOPBP1, WRN, XRCC2